Tetracyclines
Mus musculus, Comparative Toxicogenomics Database, MeSH D013754

Interactions in context:
- [Resveratrol co-treated with Tetracyclines] inhibits the reaction [Paraquat results in decreased activity of CAT protein] (PMID 28090784)
- Tetracyclines inhibits the reaction [Paraquat results in decreased activity of CAT protein] (PMID 28090784)
- [Resveratrol co-treated with Tetracyclines] inhibits the reaction [Paraquat results in increased expression of CSF2 protein] (PMID 28090784)
- [Resveratrol co-treated with Tetracyclines] inhibits the reaction [Paraquat results in increased expression of IFNG protein] (PMID 28090784)
- [Resveratrol co-treated with Tetracyclines] affects the reaction [Paraquat affects the expression of IL10 protein] (PMID 28090784)
- [Resveratrol co-treated with Tetracyclines] inhibits the reaction [Paraquat results in increased expression of IL1A protein] (PMID 28090784)
- [Resveratrol co-treated with Tetracyclines] inhibits the reaction [Paraquat results in increased expression of IL4 protein] (PMID 28090784)
- [Resveratrol co-treated with Tetracyclines] inhibits the reaction [Paraquat results in increased activity of MPO protein] (PMID 28090784)
- Tetracyclines inhibits the reaction [Paraquat results in increased activity of MPO protein] (PMID 28090784)
- [Resveratrol co-treated with Tetracyclines] inhibits the reaction [Paraquat results in increased expression of TNF protein] (PMID 28090784)

Effects on cell and tissue processes:
- [Resveratrol co-treated with Tetracyclines] inhibits the reaction [Paraquat results in decreased cytochrome-c oxidase activity], in Brain, Mitochondria (PMID 28090784)
- [Resveratrol co-treated with Tetracyclines] inhibits the reaction [[Paraquat affects glutathione metabolic process] which results in decreased abundance of Glutathione], in Brain (PMID 28090784)
- [Resveratrol co-treated with Tetracyclines] inhibits the reaction [[Paraquat affects glutathione metabolic process] which results in decreased abundance of Glutathione], in Liver (PMID 28090784)
- [Resveratrol co-treated with Tetracyclines] inhibits the reaction [[Paraquat affects glutathione metabolic process] which results in decreased abundance of Glutathione], in Lung (PMID 28090784)
- Tetracyclines inhibits the reaction [[Paraquat affects glutathione metabolic process] which results in decreased abundance of Glutathione], in Liver (PMID 28090784)
- Tetracyclines inhibits the reaction [[Paraquat affects glutathione metabolic process] which results in decreased abundance of Glutathione], in Lung (PMID 28090784)
- [Resveratrol co-treated with Tetracyclines] inhibits the reaction [Paraquat results in decreased glutathione peroxidase activity], in Brain (PMID 28090784)
- [Resveratrol co-treated with Tetracyclines] inhibits the reaction [Paraquat results in decreased glutathione peroxidase activity], in Liver (PMID 28090784)
- [Resveratrol co-treated with Tetracyclines] inhibits the reaction [Paraquat results in decreased glutathione peroxidase activity], in Lung (PMID 28090784)
- Tetracyclines inhibits the reaction [Paraquat results in decreased glutathione peroxidase activity], in Liver (PMID 28090784)
- Tetracyclines inhibits the reaction [Paraquat results in decreased glutathione peroxidase activity], in Lung (PMID 28090784)
- [Resveratrol co-treated with Tetracyclines] inhibits the reaction [[Paraquat affects lipid catabolic process] which results in increased abundance of Malondialdehyde], in Brain (PMID 28090784)
- [Resveratrol co-treated with Tetracyclines] inhibits the reaction [[Paraquat affects lipid catabolic process] which results in increased abundance of Malondialdehyde], in Liver (PMID 28090784)
- [Resveratrol co-treated with Tetracyclines] inhibits the reaction [[Paraquat affects lipid catabolic process] which results in increased abundance of Malondialdehyde], in Lung (PMID 28090784)
- Tetracyclines inhibits the reaction [[Paraquat affects lipid catabolic process] which results in increased abundance of Malondialdehyde], in Brain (PMID 28090784)
- Tetracyclines inhibits the reaction [[Paraquat affects lipid catabolic process] which results in increased abundance of Malondialdehyde], in Liver (PMID 28090784)
- Tetracyclines inhibits the reaction [[Paraquat affects lipid catabolic process] which results in increased abundance of Malondialdehyde], in Lung (PMID 28090784)
- [Resveratrol co-treated with Tetracyclines] inhibits the reaction [Paraquat results in decreased locomotory behavior] (PMID 28090784)
- Tetracyclines inhibits the reaction [Paraquat results in decreased locomotory behavior] (PMID 28090784)
- [Resveratrol co-treated with Tetracyclines] inhibits the reaction [Paraquat affects mitochondrial membrane organization], in Brain, Mitochondrial Membranes (PMID 28090784)
- Tetracyclines inhibits the reaction [Paraquat affects mitochondrial membrane organization], in Brain, Mitochondrial Membranes (PMID 28090784)
- [Resveratrol co-treated with Tetracyclines] inhibits the reaction [Paraquat results in decreased NADH dehydrogenase (ubiquinone) activity], in Brain, Mitochondria (PMID 28090784)
- Tetracyclines inhibits the reaction [Paraquat results in decreased NADH dehydrogenase (ubiquinone) activity], in Brain, Mitochondria (PMID 28090784)
